A biochemical reaction

Equation:
(R)-Lactaldehyde + Glutathione + NAD+ <=> (R)-S-Lactoylglutathione + NADH + H+

Compounds:
  NAD+ (C00003, C21H28N7O14P2)
  NADH (C00004, C21H29N7O14P2)
  Glutathione (C00051, C10H17N3O6S)
  H+ (C00080, H)
  (R)-Lactaldehyde (C00937, C3H6O2)
  (R)-S-Lactoylglutathione (C03451, C13H21N3O8S)

Substrate-product pairs:
  NAD+ / NADH (RC00001)
  Glutathione / (R)-S-Lactoylglutathione (RC00004)
  (R)-Lactaldehyde / (R)-S-Lactoylglutathione (RC00846)

This reaction is (R)-lactaldehyde:NAD+ oxidoreductase (glutathione-formylating).
KEGG reaction R03082

Comment:
  two-step reaction, similar to R06982+R06983
